MYL5: innate immunity interactions
Curated in InnateDB. Organism: Homo sapiens.

- APP interacts with MYL5 (physical association). protein array, PMID 21832049
- IKBKG interacts with MYL5 (physical association). protein array, PMID 20098747